mitoquinone
Homo sapiens, Comparative Toxicogenomics Database, MeSH C429014

Mitoquinone results in decreased susceptibility to protein:
- SOD2 (PMID 15683720)

Interactions in context:
- mitoquinone inhibits the reaction [Paraquat results in increased cleavage of GSDMD protein] (PMID 38237652)
- mitoquinone inhibits the reaction [TNF protein results in increased expression of HIF1A protein] (PMID 34255241)
- mitoquinone inhibits the reaction [TNF protein results in increased expression of ICAM1 protein] (PMID 34255241)
- mitoquinone inhibits the reaction [SOD2 protein results in increased expression of SOD2 mRNA] (PMID 15683720, 15683720)
- mitoquinone inhibits the reaction [SOD2 protein results in increased expression of TXN2 mRNA] (PMID 15683720)

Effects on cell and tissue processes:
- mitoquinone inhibits the reaction [FXN mutant form results in increased cell death], in Fibroblasts, Cells, Cultured (PMID 12923074)
- mitoquinone inhibits the reaction [Rotenone results in increased negative regulation of cell population proliferation], in Neural Stem Cells, Cell Line, Tumor (PMID 31926197)
- mitoquinone inhibits the reaction [Rotenone results in increased positive regulation of cytolysis], in Neural Stem Cells, Cell Line, Tumor (PMID 31926197)
- mitoquinone inhibits the reaction [Palmitates results in decreased positive regulation of mitochondrial membrane potential], in Human Umbilical Vein Endothelial Cells (PMID 23504962)
- mitoquinone inhibits the reaction [Paraquat results in increased positive regulation of pyroptosis], in Kidney, Cell Line (PMID 38237652)
- mitoquinone inhibits the reaction [Rotenone results in increased positive regulation of reactive oxygen species biosynthetic process], in Neural Stem Cells, Cell Line, Tumor, Mitochondria (PMID 31926197)
- mitoquinone inhibits the reaction [[Paraquat affects reactive oxygen species metabolic process] which results in increased abundance of Reactive Oxygen Species], in Kidney, Cell Line, Mitochondria (PMID 38237652)
- mitoquinone results in decreased reactive oxygen species metabolic process, in Fibroblasts, Cells, Cultured (PMID 25159844)
- mitoquinone inhibits the reaction [gallium nitrate results in increased response to oxidative stress], in Lymphoid Progenitor Cells, Cell Line, Tumor (PMID 18586083)
